Organism: Clostridium acetobutylicum (strain ATCC 824 / DSM 792 / JCM 1419 / IAM 19013 / LMG 5710 / NBRC 13948 / NRRL B-527 / VKM B-1787 / 2291 / W)

Sub-pathway: S-adenosyl-L-methionine from L-methionine
Step 1 of 1: S-adenosylmethionine synthase, gene metK (CA_C2856), UniProt Q97F85, EC 2.5.1.6
  L-methionine + ATP + H2O = S-adenosyl-L-methionine + phosphate + diphosphate [RHEA:21080]
  Cofactors: Mg(2+), K(+)
  Location: Cytoplasm
  Evidence for the pathway: by sequence model

Pathway: S-adenosyl-L-methionine biosynthesis (amino-acid biosynthesis) in Clostridium acetobutylicum (strain ATCC 824 / DSM 792 / JCM 1419 / IAM 19013 / LMG 5710 / NBRC 13948 / NRRL B-527 / VKM B-1787 / 2291 / W).
